Micall2 (MGI:MGI:2444818)
Organism: Mus musculus
Type: Gene Ontology causal activity model

Annotated activities:
- Micall2 acts causally upstream of or within endocytic recycling [direct assay: PMID 16525024]
Other statements:
- Micall2 (located in actin filament bundle) [direct assay: PMID 16525024]
- Micall2 (located in bicellular tight junction) [direct assay: PMID 16525024]